# HAPLN1
Organism: Homo sapiens
Protein name: Hyaluronan and proteoglycan link protein 1

Receptors in cell-cell communication lists:
1. ADGRA2 (Adhesion G protein-coupled receptor A2): listed by Cellinker (via LIANA), LIANA consensus, NicheNet v2
2. AGER (Advanced glycation end product-specific receptor): listed by Cellinker (via LIANA), LIANA consensus, NicheNet v2
3. IGDCC4 (Immunoglobulin superfamily DCC subclass member 4): listed by Cellinker (via LIANA), LIANA consensus, NicheNet v2
4. IL1RL1 (Interleukin-1 receptor-like 1): listed by Cellinker (via LIANA), LIANA consensus, NicheNet v2
5. MPIG6B (Megakaryocyte and platelet inhibitory receptor G6b): listed by Cellinker (via LIANA), LIANA consensus, NicheNet v2
6. PRTG (Protogenin): listed by Cellinker (via LIANA), LIANA consensus, NicheNet v2
7. TNFRSF11B (Tumor necrosis factor receptor superfamily member 11B): listed by Cellinker (via LIANA), LIANA consensus, NicheNet v2
8. TREML2 (Trem-like transcript 2 protein): listed by Cellinker (via LIANA), LIANA consensus, NicheNet v2
9. MICA (MHC class I polypeptide-related sequence A): listed by Cellinker (via LIANA)